Heme O biosynthesis in Myxococcus xanthus (strain DK1622)

Class: Porphyrin-containing compound metabolism

Sub-pathway: heme O from protoheme
Step 1 of 1: Protoheme IX farnesyltransferase, gene ctaB (MXAN_5318), UniProt Q1D1K4, EC 2.5.1.141
  heme b + (2E,6E)-farnesyl diphosphate + H2O = Fe(II)-heme o + diphosphate [RHEA:28070]
  Location: Cell inner membrane; Multi-pass membrane protein
  Function: Converts heme B (protoheme IX) to heme O by substitution of the vinyl group on carbon 2 of heme B porphyrin ring with a hydroxyethyl farnesyl side group.
  Evidence for the pathway: by sequence model
